Text mining of the figure suggests these Homo sapiens genes: BDNF, NGF, ACHE, MSC

Caption: Different interventions enhance nerve regeneration for the treatment of AD. The quarter labeled ‘A’ shows nerv.sse regeneration induced by neurotrophins in the treatment of AD. BDNF mediates the activity of TrkB/PI3K/Akt signalling pathway to regulate the survival of nerve cells and synaptic plasticity, marking it as a potential therapeutic target for neurodegeneration. NGF triggers the activity of the NGF-TrkA or NGF-p75NTR signalling pathway to maintain the normal activity of neurons, which can ameliorate the problems of synaptic failure and neurotransmission defects in patients with AD. The quarter labeled ‘B’ shows nerve regeneration induced by inhibitors in the treatment of AD. AChEI drugs, on the one hand inhibit AChE activity and reduce the decomposition of Ach, but on the other hand activate nAChRs and improve glutamate transport, thereby activating the PI3K/Akt pathway and upregulating the downstream target protein Bcl-2, and therefore inducing the survival of nerve cells, enhancing the connection between synapses. HDAC enzyme inhibitors increase acetylation modifications of histones and the expression of BDNF genes, which have a better therapeutic effect on AD. The quarter labeled ‘C’ shows nerve regeneration induced by brain stimulation in the treatment of AD. rTMS, tDCS and 1072-nm NIR light raise the synaptic activity of neuronal circuits in the brain via an increase in γ-aminobutyric acid and BDNF. The quarter labeled ‘D’ shows nerve regeneration induced by the transplantation of neural stem cells in the treatment of AD. Exogenous NSCs, iPSCs or MSCs are transplanted into the diseased brain region, which not only have the role of replenishing lost neurons, but also have the auxiliary role of secreting neurotrophic factors such as BDNF and NGF or EXOs and iEXOs to improve nerve regeneration. AD, Alzheimer's disease; BDNF, brain-derived neurotrophic factor; TrkB, tropomyosin-related kinase B; PI3K, phosphatidylinositol 3-kinase/protein kinase B; NGF, nerve growth factor; p75NTR, neurotrophin receptor; AChE, acetylcholine; AChEI, acetylcholine esterase; nAChR, nicotinic acetylcholine receptor; HDAC, histone deacetylase; rTMS, repetitive transcranial magnetic stimulation; tDCS, transcranial direct current stimulation; NSCs, neural stem cells; iPSCs, induced pluripotent stem cells; MSC, mesenchymal stem cells; EXOs, exosomes; NIR, near-infrared
Paper: Enhancement of neural regeneration as a therapeutic strategy for Alzheimer's disease (Review). Junyan Gao, et al. Exp Ther Med. 2023 Sep;26(3). PMC10443056, F1
Pathway figure: Different interventions enhance nerve regeneration for the treatment of AD
